Kaurenol (cpd08670) in ModelSEED biochemistry

formula C20H32O, charge 0, mass 288.0; SMILES C=C1C[C@@]23CC[C@@H]4[C@](C)(CO)CCC[C@@]4(C)[C@@H]2CC[C@@H]1C3; InChIKey TUJQVRFWMWRMIO-XRNRSJMDSA-N

Synonyms: (-)-Kaur-16-en-18-ol; ent-kaur-16-en-19-ol; ent-kaurenol; Kaur-16-en-18-ol; ent-Kaur-16-en-19-ol

KEGG C11872; MetaCyc ENT-KAUR-16-EN-19-OL

Formed in:
- NADPH + O2 + H+ + ent-Kaurene => H2O + NADP + Kaurenol (rxn04165, EC 1.14.13.78)
- NADPH + O2 + ent-Kaurene => NADP + Kaurenol (rxn30558, EC 1.14.13.78-)
- O2 + ent-Kaurene + Reduced flavin <=> H2O + H+ + Kaurenol + Flavin (rxn44835)
Consumed in:
- NADPH + O2 + H+ + Kaurenol => 2 H2O + NADP + Kaurenal (rxn04166, EC 1.14.13.78)
- NADPH + O2 + Kaurenol <=> NADP + Kaurenal (rxn30850)
- O2 + Kaurenol + Reduced flavin <=> 2 H2O + H+ + Kaurenal + Flavin (rxn45578)